A drug group

## Class
* Analgesic
* DG01984  Opioid analgesics

Name of this drug group: Nicomorphine
KEGG drug group DG00812

## Members
* D07285  Nicomorphine (INN)
* D08273  Nicomorphine hydrochloride

## Comment
* ATC code: N02AA04
